Organism: Homo sapiens
Source: UniProt family, family

Members (3):
- NMNAT1, NMNAT2, NMNAT3

Category: Eukaryotic NMN adenylyltransferase